Source: MetaCyc pathway diagram

Processes:
1. coenzyme A + 4-coumarate + ATP => AMP + 4-coumaroyl-CoA + diphosphate
   catalysed by: 4-coumarate coenzyme A ligase; 4-coumarate coenzyme A ligase 1; cinnamate:CoA ligase [peroxisome] (needs or is activated by K+ [peroxisome], Mg2+ [peroxisome]); CouB; sinapate coenzyme A ligase / 4-coumarate coenzyme A ligase; 4CL3; cinnamate:CoA ligase [peroxisome]; 4-coumarate--CoA ligase 1; FerA; 4CL2; 4-coumarate coenzyme A ligase (needs or is activated by Mg2+)
2. 3 malonyl-CoA + 4-coumaroyl-CoA + 3 H+ => 3 CO2 + naringenin chalcone + 4 coenzyme A
   catalysed by: chalcone synthase; CHS_H1; TT4; naringenin-chalcone synthase; aromatic polyketide synthase
3. naringenin chalcone + DMAPP => desmethylxanthohumol + H+ + diphosphate
   catalysed by: 2-acylphloroglucinol 4-prenyltransferase [plastid membrane]
4. SAM + desmethylxanthohumol => H+ + xanthohumol + SAH

Pathway name: xanthohumol biosynthesis

Identifier: PWY-5135
